Proposed three pathways for the mechanism of nicotinic acetylcholine receptor (nAChR)-mediated survival signal transduction
Enhancement of Nicotinic Receptors Alleviates Cytotoxicity in Neurological Disease Models. Jun Kawamata, et al. Ther Adv Chronic Dis. 2011 May;2(3):197-208. PMC3513881, F3

Proposed three pathways for the mechanism of nicotinic acetylcholine receptor (nAChR)-mediated survival signal transduction. 1: PI3K/AKT pathway; 2: JAK2/STAT3 pathway; 3: RAS/RAF/MEK/ERK/MAPK pathway.

Possible Homo sapiens genes, matched automatically to the figure's text: JAK2, FYN, STAT3
